Neoplasm Metastasis
Organism: Homo sapiens
Source: DisGeNet, disease

Members (169):
ABCB1, ABCC4, ACE, ACKR3, ADORA2B, AGTR1, AGTR2, AHR, ALDOA, ALK, ALOX5, ANGPTL4, ANXA1, ANXA4, ARHGDIA, AXL, BRMS1, BSG, CAT, CAV1, CD44, CD82, CDH1, CDH2, CDKL2, CFL1, CIC, CLIC1, CSF1R, CSF3, CSTA, CTNNB1, CTU1, CTU2, CXCL12, CXCR4, CYP19A1, DAPK1, DEK, DHFR, DIO3, DMD, DPYD, EEF1B2, EEF2, EGF, EGFR, EHMT2, EIF1AX, EIF4A2
ELP3, EML4, ENPP2, EPO, EPOR, ERBB2, ERBB3, ERCC1, ERCC4, ERP29, ESR1, ETV4, EZR, FADD, FGF13, FLT1, FTL, GAB2, GDF15, GJB1, GPCPD1, GPX2, HGF, HPSE, HRH2, HSP90AA1, HSPA1A, IBSP, IGF1, IL18, IL2, IL6, ITGB1, KRAS, LCN2, LEF1, LGALS3, LLGL2, LY96, MAPK1, MAPK3, MAPK9, MED28, MET, MLH1, MMP1, MMP10, MMP2, MMP24, MMP9
MST1, MTDH, MTHFR, MYC, MYLK, NAGK, NCOA1, NDRG1, NME1, NPPA, NSUN6, OGN, OSM, PDE5A, PIK3C2B, PIK3CA, PLAU, PLAUR, PML, PMS2, PPIA, PRNP, PROX1, PTEN, PTGS2, PXN, RAC1, RB1, RECK, RHOC, ROR1, RPS6KA3, S100A4, SERPINA1, SERPINB5, SIRT1, SLC39A4, SLC39A6, SLC7A11, SNAI1, SNAI2, SOD2, SP1, SPP1, SRSF1, STAT1, STAT3, TBCB, TCL1B, TFPI2
TGFB1, TGFBR2, TLR4, TNF, TNFAIP8, TNFSF10, TP53, TP63, TPM4, TWIST1, TXNDC5, TYMP, UCHL3, VEGFA, VIM, VIP, XPC, YAP1, YWHAE